MNXR115623: 5'-nucleotidase

Reaction: a ribonucleoside + phosphate = a ribonucleoside 5'-phosphate + H2O
Not balanced or not checked.
Compounds:
- a ribonucleoside (MNXM730837; chebi:18254), C5H9O4*, charge 0, SMILES [*][C@@H]1O[C@H](CO)[C@@H](O)[C@H]1O
- phosphate (MNXM9; chebi:43474), HO4P, charge -2, SMILES [H]OP(=O)([O-])[O-]
- a ribonucleoside 5'-phosphate (MNXM737908; chebi:58043), C5H8O7P*, charge -2, SMILES [*][C@@H]1O[C@H](COP(=O)([O-])[O-])[C@@H](O)[C@H]1O
- H2O (WATER; mnx:WATER), H2O, charge 0, SMILES [H]O[H]
EC numbers: 3.1.3.5 (5'-nucleotidase)

The same reaction in each source database:
- MetaCyc 5-NUCLEOTID-RXN: a ribonucleoside 5'-monophosphate + H2O => a ribonucleoside + phosphate
- Rhea 12484: a ribonucleoside 5'-phosphate + H2O = a ribonucleoside + phosphate
